iUTI89_1310: Benzoate degradation
Organism: Escherichia coli UTI89
1 reaction and 1 gene.

1. 3-oxoadipyl-CoA thiolase, EC 2.3.1.16, 2.3.1.174
   CoA + 3-Oxoadipyl-CoA → Acetyl-CoA + Succinyl-CoA  (cytosol)
   Genes: yqeF